Automatic matches of the figure's words to Homo sapiens gene names (unchecked): IFNG, IL17RA, IL17RC
Automatic matches of the figure's words to Mus musculus gene names (unchecked): Ifng, Il17ra, Il17rc

Caption: Activation of dendritic cells (DCs) and macrophages through pathogen recognition receptors (PRRs) promotes production of IL-23 and IL-1β, which play a major role in the induction and/or expansion of populations of T helper 17 (TH17) cells, IL-17-secreting γδ T (γδT17) cells and other IL-17-secreting cells (not shown). By contrast IL-12 production by DCs and macrophages promotes development of TH1 cells. Monoclonal antibodies (mAbs) that neutralize IL-12p40 (ustekinumab) suppress TH1 cell as well as TH17 cell and γδT17 cell responses, whereas mAbs that neutralize IL-23 (guselkumab, tildrakizumab and risankizumab) specifically block IL-17-secreting cells. The RORγt transcriptional factor is the master regulator of IL-17 production in diverse cell types and a target for small molecule drugs (SMDs) in development. TH17 cells, γδT17 cells and other IL-17-secreting cells (not shown) co-produce IL-17A and IL-17F and, while most of the focus has been on mAbs specific for IL-17A (secukinumab and ixekizumab), antibodies that neutralize both IL-17A and IL-17F (bimekizumab) are also in clinical use. These, together with mAbs that bind to IL-17RA (brodalumab) and inhibit binding of IL-17A and IL-17F to IL-17RA–IL-17RC, appear to be marginally more effective than anti-IL-17A mAbs. Finally, peptides, macrocycles and other SMDs that target IL-17R or ACT1 are also in development. GM-CSF, granulocyte–macrophage colony-stimulating factor; PAMP, pathogen-associated molecular pattern.
Paper: IL-17 and IL-17-producing cells in protection versus pathology. Kingston H. G. Mills. Nat Rev Immunol. 2023;23(1):38-54. PMC9255545, F1
Pathway figure: Drug targets in the IL-23–IL-17 pathway
